EC 2.7.1.1: hexokinase (BRENDA) (part 14 of 17)
Reaction: ATP + D-hexose = ADP + D-hexose 6-phosphate

Protein in Littorina littorea: studied in [Lama 2013]
Substrates and products in Littorina littorea: ATP + D-glucose -> ADP + D-glucose 6-phosphate [Lama 2013]
Inhibitors (-) in Littorina littorea: KCl [Lama 2013]; NaCl [Lama 2013]; NH4Cl [Lama 2013]; Urea [Lama 2013]
IC50 in Littorina littorea: 190 mM for NH4Cl (enzyme from foot muscle, 24 h anoxic conditions, pH 7.5, 22°C) [Lama 2013]; 210 mM for NH4Cl (enzyme from foot muscle, pH 7.5, 22°C) [Lama 2013]; 230 mM for NH4Cl (enzyme from hepatopancreas, 24 h anoxic conditions, pH 7.5, 22°C) [Lama 2013]; 230 mM for NH4Cl (enzyme from hepatopancreas, pH 7.5, 22°C) [Lama 2013]; 240 mM for NaCl (enzyme from hepatopancreas, pH 7.5, 22°C) [Lama 2013]; 260 mM for KCl (enzyme from hepatopancreas, 24 h anoxic conditions, pH 7.5, 22°C) [Lama 2013]; 260 mM for KCl (enzyme from hepatopancreas, pH 7.5, 22°C) [Lama 2013]; 280 mM for KCl (enzyme from foot muscle, 24 h anoxic conditions, pH 7.5, 22°C) [Lama 2013]; 280 mM for NaCl (enzyme from foot muscle, pH 7.5, 22°C) [Lama 2013]; 280 mM for KCl (enzyme from foot muscle, pH 7.5, 22°C) [Lama 2013]; 290 mM for NaCl (enzyme from hepatopancreas, 24 h anoxic conditions, pH 7.5, 22°C) [Lama 2013]; 300 mM for NaCl (enzyme from foot muscle, 24 h anoxic conditions, pH 7.5, 22°C) [Lama 2013]; 990 mM for Urea (enzyme from foot muscle, 24 h anoxic conditions, pH 7.5, 22°C) [Lama 2013]; 1170 mM for Urea (enzyme from foot muscle, pH 7.5, 22°C) [Lama 2013]; 1310 mM for Urea (enzyme from hepatopancreas, 24 h anoxic conditions, pH 7.5, 22°C) [Lama 2013]; 1490 mM for Urea (enzyme from hepatopancreas, pH 7.5, 22°C) [Lama 2013]
KM in Littorina littorea: 0.059 mM for D-glucose (enzyme from hepatopancreas, 24 h anoxic conditions, pH 7.5, 22°C) [Lama 2013]; 0.091 mM for D-glucose (enzyme from hepatopancreas, pH 7.5, 22°C) [Lama 2013]; 0.14 mM for ATP (enzyme from hepatopancreas, 24 h anoxic conditions, pH 7.5, 22°C) [Lama 2013]; 0.15 mM for D-glucose (enzyme from foot muscle, 24 h anoxic conditions, pH 7.5, 22°C) [Lama 2013]; 0.15 mM for D-glucose (enzyme from foot muscle, pH 7.5, 22°C) [Lama 2013]; 0.16 mM for ATP (enzyme from hepatopancreas, pH 7.5, 22°C) [Lama 2013]; 0.24 mM for ATP (enzyme from foot muscle, pH 7.5, 22°C) [Lama 2013]; 0.55 mM for ATP (enzyme from foot muscle, 24 h anoxic conditions, pH 7.5, 22°C) [Lama 2013]
Function in Littorina littorea: physiological function (dephosphorylation and activation of hepatopancreas hexokinase during anoxia may allow for increased shunting of glucose-6-phosphate into the pentose phosphate pathway, thereby producing reducing equivalents of NADPH. The activation of endogenous protein kinase C and AMP-activated protein kinase increase the Km for glucose for anoxic hepatopancreas hexokinase to a value that is similar to the control Km for glucose. Stimulation of endogenous protein kinase C, protein kinase G, and Calcium/calmodulin activated protein kinase for foot muscle hexokinase increase the Km for ATP to a value similar to that seen for the anoxic enzyme form. In both tissues, activation of endogenous phosphatases reverses the effects of protein kinases) [Lama 2013]
Source tissue in Littorina littorea: foot muscle (during anoxia, an increase in Km for ATP and a decrease in Vmax for anoxic snail hexokinase are consistent with a less active enzyme) [Lama 2013]; hepatopancreas (during anoxia, a reduction in the Km for glucose for hexokinase from the anoxic animal suggests a more active enzyme form) [Lama 2013]

Protein in Thermus caldophilus: HK (Q5RLG0) [Bae 2005]
Reaction and mechanism in Thermus caldophilus: ATP + D-hexose = ADP + D-hexose 6-phosphate (substrate binding mechanism and structure) [Bae 2005]
Substrates and products in Thermus caldophilus: ATP + 2-deoxy-D-glucose -> ADP + 2-deoxy-D-glucose 6-phosphate (42% of the activity with D-glucose) [Bae 2005]; ATP + D-allose -> ADP + D-allose 6-phosphate (58% of the activity with D-glucose) [Bae 2005]; ATP + D-fructose -> ADP + D-fructose 6-phosphate (16% of the activity with D-glucose) [Bae 2005]; ATP + D-glucosamine -> ADP + D-glucosamine 6-phosphate (67% of the activity with D-glucose) [Bae 2005]; ATP + D-glucose -> ADP + D-glucose 6-phosphate (best substrate) [Bae 2005]; ATP + D-mannose -> ADP + D-mannose 6-phosphate (75% of the activity with D-glucose) [Bae 2005]; no activity with D-galactose and N-acetylglucosamine, enzyme shows broad substrate specificity, specificity probably depends on the interaction energy occurring by the positional proximity of sugars bound in the active site [Bae 2005]
Cofactors in Thermus caldophilus: ATP (construction of a model of the enzyme-ATP/Mg2+-sugar-binding complex structure) [Bae 2005]
Metals and ions in Thermus caldophilus: Co2+ (79% of the activity with Mg2+) [Bae 2005]; Mg2+ (divalent metal ions are essential for activity, most effective metal ion, construction of a model of the enzyme-ATP/Mg2+-sugar-binding complex structure) [Bae 2005]; Mn2+ (73% of the activity with Mg2+) [Bae 2005]; different buffers have no effect on the enzyme activity [Bae 2005]; Ni2+ (92% of the activity with Mg2+) [Bae 2005]
Inhibitors (-) in Thermus caldophilus: Zn2+ (slight inhibition) [Bae 2005]
Specific activity in Thermus caldophilus: 196 µmol/min/mg (purified recombinant enzyme) [Bae 2005]
Subunits in Thermus caldophilus: enzyme-ATP/Mg2+-sugar-binding complex structure modeling [Bae 2005]; tetramer (4 * 31000, recombinant enzyme, SDS-PAGE, 4 * 31426, sequence calculation) [Bae 2005]
Molecular weight in Thermus caldophilus: 31000 Da (4 * 31000, recombinant enzyme, SDS-PAGE, 4 * 31426, sequence calculation) [Bae 2005]; 31426 Da (4 * 31000, recombinant enzyme, SDS-PAGE, 4 * 31426, sequence calculation) [Bae 2005]; 120000 Da (recombinant enzyme, gel filtration) [Bae 2005]
pH optimum in Thermus caldophilus: 7.5 [Bae 2005]
pH range in Thermus caldophilus: 4-11 (low activities at pH 4.0 and pH 11.0) [Bae 2005]
Temperature optimum in Thermus caldophilus: 70-80 °C [Bae 2005]
Temperature range in Thermus caldophilus: 30-90 °C (weak activity at 30°C, high activity at 90°C, rapid decrease in activity above 90°C) [Bae 2005]
Thermal stability in Thermus caldophilus: 80 °C (active up to 240 min) [Bae 2005]; 90 °C (loss of 90% activity within 60 min, complete inactivation within 120 min) [Bae 2005]
Cloning in Thermus caldophilus: subcloning and expression in Escherichia coli strains DH5 alpha and MV1184 [Bae 2005]
Purification in Thermus caldophilus: recombinant enzyme from Escherichia coli strain MV1184, to homogeneity by heat precipitation at 80°C, successive ion exchange chromatography and gel filtration [Bae 2005]
Names used in Thermus caldophilus: ROK-type, i.e. repressor kinase [Bae 2005]

Protein in Brugia malayi: Bm4678 (Q56VN6) [Singh 2008]
Substrates and products in Brugia malayi: ATP + D-fructose -> ADP + D-fructose 6-phosphate [Singh 2008]; ATP + D-galactose -> ? [Singh 2008]; ATP + D-glucose -> ADP + D-glucose 6-phosphate [Singh 2008]; ATP + D-maltose -> ? [Singh 2008]; ATP + D-mannose -> ADP + D-mannose 6-phosphate [Singh 2008]
Activators (+) in Brugia malayi: glucose-6-phosphate (10 mM, recombinant enzyme is 3fold activated) [Singh 2008]
Inhibitors (-) in Brugia malayi: 1,10-phenanthroline (20 mM, 96% inhibition) [Singh 2008]; ADP (0.0001 mM, 50% inhibition. Noncompetitive inhibition with the substrate glucose) [Singh 2008]; CaCl2 (10 mM, 98% inhibition) [Singh 2008]; D-glucosamine [Singh 2008]; D-glucose 6-phosphate [Singh 2008]; diphosphate (mixed type of inhibition when ATP is used as substrate) [Singh 2008]; EDTA (40 mM, 91% inhibition) [Singh 2008]; KCl (10 mM, 92% inhibition) [Singh 2008]; mannoheptulose [Singh 2008]; Mg2+ (100 mM, 72% inhibition) [Singh 2008]; N-acetyl glucosamine [Singh 2008]; NaCl (10 mM, 96% inhibition) [Singh 2008]; p-chloromercuribenzoate (0.05 mM, 72% inhibition) [Singh 2008]
Ki in Brugia malayi: 0.009 mM for diphosphate [Singh 2008]; 0.55 mM for ADP (substrate glucose) [Singh 2008]
KM in Brugia malayi: 0.035 mM for D-glucose [Singh 2008]; 1.09 mM for ATP [Singh 2008]; 75 mM for D-fructose [Singh 2008]
Subunits in Brugia malayi: tetramer (4 * 72000, SDS-PAGE) [Singh 2008]
Molecular weight in Brugia malayi: 72000 Da (4 * 72000, SDS-PAGE) [Singh 2008]
pH optimum in Brugia malayi: 8.4 [Singh 2008]
Cloning in Brugia malayi: expression in Escherichia coli [Singh 2008]
Purification in Brugia malayi: recombinant enzyme [Singh 2008]
Names used in Brugia malayi: BmHk [Singh 2008]

Protein in Lithobates sylvaticus: studied in [Dieni 2011]
Substrates and products in Lithobates sylvaticus: ATP + D-glucose -> ADP + D-glucose 6-phosphate [Dieni 2011]
Inhibitors (-) in Lithobates sylvaticus: 2-Phosphoglycerol [Dieni 2011]; Urea [Dieni 2011]
IC50 in Lithobates sylvaticus: 0.0045 mM for Urea (frozen, pH 8.2, 25°C) [Dieni 2011]; 0.0053 mM for Urea (control, pH 8.2, 25°C) [Dieni 2011]
KM in Lithobates sylvaticus: 0.139 mM for D-glucose (control, pH 8.2, 5°C, no glucose) [Dieni 2011]; 0.144 mM for D-glucose (control, pH 8.2, 25°C) [Dieni 2011]; 0.144 mM for D-glucose (control, pH 8.2, 25°C, no glucose) [Dieni 2011]; 0.239 mM for ATP (control, pH 8.2, 25°C, 250 mM glucose) [Dieni 2011]; 0.248 mM for ATP (control, pH 8.2, 25°C) [Dieni 2011]; 0.248 mM for ATP (control, pH 8.2, 25°C, no glucose) [Dieni 2011]; 0.248 mM for D-glucose (frozen, pH 8.2, 25°C) [Dieni 2011]; 0.248 mM for D-glucose (frozen, pH 8.2, 25°C, no glucose) [Dieni 2011]; 0.253 mM for D-glucose (frozen, pH 8.2, 5°C, no glucose) [Dieni 2011]; 0.257 mM for ATP (control, pH 8.2, 5°C, 250 mM glucose) [Dieni 2011]; 0.33 mM for ATP (frozen, pH 8.2, 25°C) [Dieni 2011]; 0.33 mM for ATP (frozen, pH 8.2, 25°C, no glucose) [Dieni 2011]; 0.336 mM for ATP (frozen, pH 8.2, 5°C, 250 mM glucose) [Dieni 2011]; 0.342 mM for ATP (frozen, pH 8.2, 25°C, 250 mM glucose) [Dieni 2011]; 0.364 mM for ATP (control, pH 8.2, 5°C, no glucose) [Dieni 2011]; 0.505 mM for ATP (frozen, pH 8.2, 5°C, no glucose) [Dieni 2011]
Source tissue in Lithobates sylvaticus: muscle [Dieni 2011]
Post-translational modification in Lithobates sylvaticus: phosphoprotein (differential phosphorylation of hexokinase is responsible for altered kinetic properties: in control frogs, hexokinase is in a higher phosphate form and displays a high substrate affinity and high activity, whereas in frozen frogs hexokinase is less phosphorylated, with lower substrate affinity and lower activity) [Dieni 2011]
Molecular weight in Lithobates sylvaticus: 100000 Da (SDS-PAGE) [Dieni 2011]
pH optimum in Lithobates sylvaticus: 8 (optimal pH) [Dieni 2011]; 8.2 (assay at) [Dieni 2011]
pH range in Lithobates sylvaticus: 7.9-8.4 (90% activity, frozen frogs) [Dieni 2011]; 8.1-8.6 (90% activity, control frogs) [Dieni 2011]
Temperature optimum in Lithobates sylvaticus: 25 °C (assay at) [Dieni 2011]
Names used in Lithobates sylvaticus: hexokinase [Dieni 2011]

Protein in Aeropyrum pernix: studied in [Hansen 2002]
Natural substrates and products in Aeropyrum pernix: ATP + D-glucose -> ADP + D-glucose 6-phosphate [Hansen 2002]
Substrates and products in Aeropyrum pernix: ATP + 2-deoxy-D-glucose -> ADP + 2-deoxy-D-glucose 6-phosphate [Hansen 2002]; ATP + D-fructose -> ADP + D-fructose 6-phosphate [Hansen 2002]; ATP + D-glucosamine -> ADP + D-glucosamine 6-phosphate [Hansen 2002]; ATP + D-mannose -> ADP + D-mannose 6-phosphate [Hansen 2002]; GTP + D-glucose -> GDP + D-glucose 6-phosphate [Hansen 2002]; ITP + D-glucose -> IDP + D-glucose 6-phosphate [Hansen 2002]; UTP + D-glucose -> UDP + D-glucose 6-phosphate [Hansen 2002]
Metals and ions in Aeropyrum pernix: Co2+ [Hansen 2002]; Mg2+ (required) [Hansen 2002]; Mn2+ [Hansen 2002]; Ni2+ [Hansen 2002]
KM in Aeropyrum pernix: 0.044 mM for D-glucose (90°C, pH 6.2) [Hansen 2002]; 0.06 mM for D-glucosamine (90°C, pH 6.2) [Hansen 2002]; 0.11 mM for D-mannose (90°C, pH 6.2) [Hansen 2002]; 0.15 mM for D-fructose (90°C, pH 6.2) [Hansen 2002]; 0.33 mM for 2-deoxy-D-glucose (90°C, pH 6.2) [Hansen 2002]; 0.42 mM for ATP (90°C, pH 6.2) [Hansen 2002]
Specific activity in Aeropyrum pernix: 15 µmol/min/mg (D-fructose as substrate) [Hansen 2002]; 19 µmol/min/mg (D-mannose as substrate) [Hansen 2002]; 27 µmol/min/mg (D-glucosamine as substrate) [Hansen 2002]; 35 µmol/min/mg (D-glucose as substrate) [Hansen 2002]; 45 µmol/min/mg (2-deoxy-D-glucose as substrate) [Hansen 2002]
Subunits in Aeropyrum pernix: monomer (1 * 36000, SDS-PAGE) [Hansen 2002]
Molecular weight in Aeropyrum pernix: 30000-33000 Da (gel filtration) [Hansen 2002]; 36000 Da (1 * 36000, SDS-PAGE) [Hansen 2002]
Temperature optimum in Aeropyrum pernix: 100 °C [Hansen 2002]
Thermal stability in Aeropyrum pernix: 100 °C (stable up to 100°C) [Hansen 2002]
Cloning in Aeropyrum pernix: expression in Escherichia coli [Hansen 2002]

Protein in Mammalia: type I, type II, type III, and type IV isozymes [Wilson 2003]
Natural substrates and products in Mammalia: ATP + D-glucose -> ADP + D-glucose 6-phosphate (first step in glucose metabolism, pathway overview, isozyme types are differently regulated and catalytically active, isozyme type I is involved in catabolism, while type II and III are involved in anabolism, the activity rate of type I isozyme i correlated with the oxidative phosphorylation rate, overview) [Wilson 2003]; the 100 kDa isozymes, displaying internal sequence repetition, may have evolved by gene duplication of a 50 kDa ancestor [Wilson 2003]
Substrates and products in Mammalia: ATP + D-glucose -> ADP + D-glucose 6-phosphate [Wilson 2003]
Cofactors in Mammalia: ATP [Wilson 2003]
Metals and ions in Mammalia: Mg2+ [Wilson 2003]
Inhibitors (-) in Mammalia: 1,5-anhydroglucitol-6-phosphate (potent inhibition of type I isozyme in absence of oxidative phosphorylation and with extramitochondrial ATP, weak inhibition with ATP supplied by oxidative phosphorylation) [Wilson 2003]; D-glucose (substrate inhibition of type III isozyme above 1 mM, antagonized by ATP) [Wilson 2003]; D-glucose 6-phosphate (inhibition of all isozymes, with type I isozyme inhibition is antagonized by phosphate, while with type II and III isozymes phosphate causes additional inhibition) [Wilson 2003]; phosphate (inhibits type II and III isozymes, synergistic with D-glucose 6-phosphate product inhibition) [Wilson 2003]
Ki in Mammalia: 0.02 mM for D-glucose 6-phosphate (type I and type II isozymes) [Wilson 2003]; 0.1 mM for D-glucose 6-phosphate (type III isozyme) [Wilson 2003]
KM in Mammalia: 0.003 mM for D-glucose (type III isozyme) [Wilson 2003]; 0.03 mM for D-glucose (type I isozyme) [Wilson 2003]; 0.3 mM for D-glucose (type II isozyme) [Wilson 2003]; 0.5 mM for ATP (type I isozyme) [Wilson 2003]; 0.7 mM for ATP (type II isozyme) [Wilson 2003]; 1 mM for ATP (type III isozyme) [Wilson 2003]
Localisation in Mammalia: cytoplasm (type II and type III isozymes) [Wilson 2003]; mitochondrial outer membrane (type I isozyme, binds with a hydrophobic N-terminal sequence to mitochondria through interaction with porin using intermitochondrial ATP as cosubstrate facilitating the coordination of the introduction of glucose into glycolysis, type II isozyme binds with a hydrophobic N-terminal sequence to mitochondria in vitro) [Wilson 2003]; mitochondrion (type I isozyme, binds with a hydrophobic N-terminal sequence to mitochondria through interaction with porin using intermitochondrial ATP as cosubstrate facilitating the coordination of the introduction of glucose into glycolysis, type II isozyme binds with a hydrophobic N-terminal sequence to mitochondria in vitro, in vivo preferably in cancer cells) [Wilson 2003]; perinuclear space (type III isozyme is associated with the nuclear periphery) [Wilson 2003]
Source tissue in Mammalia: adipose tissue (type I isozyme, type II isozyme) [Wilson 2003]; brain (high levels of type I isozyme, isozymes type II and III) [Wilson 2003]; cerebellum (type III isozyme) [Wilson 2003]; hepatoma cell (type II isozyme) [Wilson 2003]; type I isozyme is virtually expressed in all tissues, expression of type II isozyme is more limited to insulin-sensitive tissues [Wilson 2003]; Purkinje neuron (type III isozyme) [Wilson 2003]; skeletal muscle (type I isozyme, type II isozyme) [Wilson 2003]
Molecular weight in Mammalia: 100000 Da (isozymes type I-III) [Wilson 2003]

Protein in Thermus thermophilus: studied in [Lengsfeld 2009]; TTHA0299 (Q5SLJ4) [Nakamura 2012a, Nakamura 2012b]
Substrates and products in Thermus thermophilus: ATP + D-glucose -> ADP + D-glucose 6-phosphate [Lengsfeld 2009, Nakamura 2012a, Nakamura 2012b]; ATP + D-mannose -> ADP + D-mannose 6-phosphate [Lengsfeld 2009, Nakamura 2012a, Nakamura 2012b]; ATP + D-fructose -> ADP + D-fructose 6-phosphate [Nakamura 2012a]; ATP + D-galactose -> ADP + D-galactose 6-phosphate [Nakamura 2012a]; the enzyme shows little catalytic capacity for galactose and fructose [Nakamura 2012b]
Cofactors in Thermus thermophilus: ATP [Lengsfeld 2009]
KM in Thermus thermophilus: 0.16 mM for ATP [Lengsfeld 2009]; 0.28 mM for D-glucose (pH 7.0, 50°C) [Nakamura 2012a]; 0.37 mM for D-mannose (pH 7.0, 50°C) [Nakamura 2012a]; 105 mM for D-galactose (pH 7.0, 50°C) [Nakamura 2012a]; 1510 mM for D-fructose (pH 7.0, 50°C) [Nakamura 2012a]
Specific activity in Thermus thermophilus: 68 µmol/min/mg (pH 7.0, 50°C) [Nakamura 2012a]
Function in Thermus thermophilus: physiological function (overexpressed glucokinase due to its structural similarity with Mlc, the repressor of malT, binds to the glucose transporter (PtsG), releasing Mlc and thus increasing malT repression) [Lengsfeld 2009]
Subunits in Thermus thermophilus: dimer or tetramer (at ambient temperature the enzyme represents an equilibrium of dimeric and tetrameric forms) [Lengsfeld 2009]; homotetramer [Nakamura 2012a]; homotetramer (consists of a dimer of dimers) [Nakamura 2012b]
pH optimum in Thermus thermophilus: 7 (assay at) [Nakamura 2012a]
Temperature optimum in Thermus thermophilus: 70 °C [Lengsfeld 2009]; 50 °C (assay at) [Nakamura 2012a]
Thermal stability in Thermus thermophilus: 37 °C (the enzyme is still active at 37°C) [Lengsfeld 2009]; 90 °C (TthHK is stable at 90°C) [Nakamura 2012a]; 90 °C (circular dichroism measurements indicates that the enzyme is structurally stable at 90°C) [Nakamura 2012b]
Crystal structure in Thermus thermophilus: crystal structure of the enzyme is determined at a resolution of 2.02 A, with Rcryst and Rfree values of 18.1% and 22.6%, respectively [Nakamura 2012a]; the crystal structure of the enzyme is determined at a resolution of 2.02 A [Nakamura 2012b]
Cloning in Thermus thermophilus: expressed in Escherichia coli [Lengsfeld 2009]
Names used in Thermus thermophilus: glk [Lengsfeld 2009]; ROK hexokinase [Nakamura 2012a, Nakamura 2012b]; TthHK [Nakamura 2012a]

Protein in Aspergillus niger: strain ATCC 11414 [Steinb÷ck 1994]
Substrates and products in Aspergillus niger: ATP + 2-deoxy-D-glucose -> ADP + 2-deoxy-D-glucose 6-phosphate [Steinb÷ck 1994]; D-fructose + ATP -> ADP + D-fructose 6-phosphate [Steinb÷ck 1994]; D-glucose + ATP -> ADP + D-glucose 6-phosphate [Steinb÷ck 1994]; D-mannose + ATP -> ADP + D-mannose 6-phosphate [Steinb÷ck 1994]; not: D-galactose [Steinb÷ck 1994]
Cofactors in Aspergillus niger: ATP (affinity for ATP depends on the presence of a divalent metal ion, Mg2+ or Mn2+) [Steinb÷ck 1994]
Metals and ions in Aspergillus niger: Mg2+ (affinity for ATP depends on the presence of a divalent metal ion, Mg2+ or Mn2+) [Steinb÷ck 1994]; Mn2+ (affinity for ATP depends on the presence of a divalent metal ion, Mg2+ or Mn2+) [Steinb÷ck 1994]
Inhibitors (-) in Aspergillus niger: ADP [Steinb÷ck 1994]; citrate (noncompetitive to glucose and ATP) [Steinb÷ck 1994]; Mg2+ (enzyme is inhibited by an excess of free divalent metal ion, Mg2+ or Mn2+) [Steinb÷ck 1994]; Mn2+ (enzyme is inhibited by an excess of free divalent metal ion, Mg2+ or Mn2+) [Steinb÷ck 1994]; not inhibited by D-glucose 6-phosphate [Steinb÷ck 1994]
Ki in Aspergillus niger: 0.15 mM for citrate [Steinb÷ck 1994]
KM in Aspergillus niger: 0.023 mM for D-glucose [Steinb÷ck 1994]; 0.54 mM for ATP [Steinb÷ck 1994]; 29 mM for D-fructose [Steinb÷ck 1994]
Specific activity in Aspergillus niger: 35 µmol/min/mg (D-fructose) [Steinb÷ck 1994]; 40 µmol/min/mg (D-glucose) [Steinb÷ck 1994]
Source tissue in Aspergillus niger: mycelium (glucose-grown) [Steinb÷ck 1994]
Subunits in Aspergillus niger: dimer (2 * 50000, SDS-PAGE) [Steinb÷ck 1994]
Molecular weight in Aspergillus niger: 50000 Da (2 * 50000, SDS-PAGE) [Steinb÷ck 1994]; 100000 Da (gel filtration) [Steinb÷ck 1994]
pH range in Aspergillus niger: high activity over a broad pH-range [Steinb÷ck 1994]
Temperature optimum in Aspergillus niger: 30 °C (assay at) [Steinb÷ck 1994]
pI in Aspergillus niger: 5.6-5.9 (analytical chromatofocusing, at 23°C) [Steinb÷ck 1994]
Purification in Aspergillus niger: about 600fold [Steinb÷ck 1994]

Protein in Plasmodium falciparum: HK (Q02155) [Davis 2016, Heneberg 2019]; studied in [Tjhin 2013]
Natural substrates and products in Plasmodium falciparum: ATP + D-glucose -> ADP + D-glucose 6-phosphate [Heneberg 2019]
Inhibitors (-) in Plasmodium falciparum: (1R)-6-bromo-3-ethenyl-1-phenyl-2,3,4,5-tetrahydro-1H-3-benzazepine-7,8-diol (weak activity on hexokinase, 51% growth inhibition on asexual stage Plasmodium falciparum parasite) [Davis 2016]; dimethyl 2-[[(2E)-3-(4-ethoxyphenyl)prop-2-enoyl]amino]-5,6-dihydro-4H-cyclopenta[b]thiophene-3,4-dicarboxylate (among most potent inhibitors identified in screen, lacks activity against parasites) [Davis 2016]; dimethyl 2-[[4-(3-methylphenoxy)butanoyl]amino]-5,6-dihydro-4H-cyclopenta[b]thiophene-3,4-dicarboxylate (among most potent inhibitors identified in screen, lacks activity against parasites) [Davis 2016]; 2-deoxy-D-glucose (compound is nearly 2fold less toxic Plasmodium falciparum lines overexpressing hexokinase compared with control parasites. Although catalytic activity is higher in in overexpressing cells, they accumulate phospho-2-deoxy-D-glucose at the same rate as control parasites) [Tjhin 2013]; 2-(4-chlorophenyl)-1,2-benzothiazol-3(2H)-one [Heneberg 2019]; 2-(4-chlorophenyl)-5-fluoro-1,2-benzothiazol-3(2H)-one [Heneberg 2019]; 2-phenyl-1,2-benzothiazol-3(2H)-one [Heneberg 2019]; 5-fluoro-N-phenyl-2-sulfanylbenzamide [Heneberg 2019]; ebselen [Heneberg 2019]
IC50 in Plasmodium falciparum: 0.0011 mM for dimethyl 2-[[(2E)-3-(4-ethoxyphenyl)prop-2-enoyl]amino]-5,6-dihydro-4H-cyclopenta[b]thiophene-3,4-dicarboxylate (pH 7.9, 22°C) [Davis 2016]; 0.0019 mM for dimethyl 2-[[4-(3-methylphenoxy)butanoyl]amino]-5,6-dihydro-4H-cyclopenta[b]thiophene-3,4-dicarboxylate (pH 7.9, 22°C) [Davis 2016]; 0.0274 mM for (1R)-6-bromo-3-ethenyl-1-phenyl-2,3,4,5-tetrahydro-1H-3-benzazepine-7,8-diol (pH 7.9, 22°C) [Davis 2016]; 0.00001 mM for ebselen (pH and temperature not specified in the publication) [Heneberg 2019]; 0.00016 mM for 2-(4-chlorophenyl)-5-fluoro-1,2-benzothiazol-3(2H)-one (pH and temperature not specified in the publication) [Heneberg 2019]; 0.00023 mM for 2-phenyl-1,2-benzothiazol-3(2H)-one (pH and temperature not specified in the publication) [Heneberg 2019]; 0.00027 mM for 2-(4-chlorophenyl)-1,2-benzothiazol-3(2H)-one (pH and temperature not specified in the publication) [Heneberg 2019]; 0.0031 mM for 5-fluoro-N-phenyl-2-sulfanylbenzamide (pH and temperature not specified in the publication) [Heneberg 2019]
KM in Plasmodium falciparum: 0.098 mM for D-glucose (pH and temperature not specified in the publication) [Heneberg 2019]
Function in Plasmodium falciparum: drug target (given the absence of energy stores in this parasite and the key role of the Plasmodium falciparum hexose transporter, the pathway involving Plasmodium falciparum hexokinase and the bifunctional glucose-6-phosphate dehydrogenase 6-phosphogluconolactonase is promising as a pharmacotherapeutic target, particularly because Plasmodium falciparum hexokinase shows a low sequence identity with human hexokinases) [Heneberg 2019]; metabolism (Plasmodium falciparum hexokinase activity is important for the NADPH-dependent reduction of oxidized glutathione in the parasite by providing glucose-6-phosphate, which allows glucose-6-phosphate dehydrogenase to generate NADPH for downstream redox reactions) [Heneberg 2019]
Localisation in Plasmodium falciparum: cytosol (a green fluorescent protein-labelled hexokinase shows the GFP fluorescence diffusely throughout the cytosol) [Tjhin 2013]
Source tissue in Plasmodium falciparum: merozoite (Plasmodium falciparum hexokinase is associated with the membrane via its C-terminal hydrophobic sequence, and this membrane association improves the efficiency of glucose phosphorylation immediately upon entering the host cell. Plasmodium hexokinase ensures a dramatic increase in reduced glutathione production in infected erythrocytes) [Heneberg 2019]
Cloning in Plasmodium falciparum: expression in Escherichia coli [Davis 2016]
Application in Plasmodium falciparum: analysis (high-throughput assay for screening small molecule collections to identify inhibitors of the Plasmodium falciparum hexokinase. The assay employs an ADP-GloTM reporter system in a 1536-well plate format, is robust with a signal-to-background of 3.4, a percent coefficient of variation of 6.8 and a Z'-factor of 0.75) [Davis 2016]
Names used in Plasmodium falciparum: hexokinase [Heneberg 2019]

Protein in Candida maltosa: H, isoenzymes Hex I and Hex II [Röber 1984]
Natural substrates and products in Candida maltosa: D-glucose + ATP -> D-glucose 6-phosphate + ADP (isoenzymes are a target for effective control of glucose 6-phosphate formation by energy charge of the cell or by the intracellular level of ATP, ADP and glucose instead of allosteric interconversions of the enzyme) [Röber 1984]
Substrates and products in Candida maltosa: D-glucose + ATP -> ADP + D-glucose 6-phosphate (specific for ATP) [Röber 1984]; D-mannose + ATP -> ADP + D-mannose 6-phosphate [Röber 1984]; not: UTP [Röber 1984]; not: ITP [Röber 1984]; not: GTP [Röber 1984]
Cofactors in Candida maltosa: ATP [Röber 1984]
Metals and ions in Candida maltosa: Mg2+ (required) [Röber 1984]; Mg2+ (below 3 mM) [Röber 1984]
Activators (+) in Candida maltosa: galactose (activates isoenzyme Hex II) [Röber 1984]; isocitrate (activates isoenzyme Hex II) [Röber 1984]; lyxose (activates isoenzyme Hex II) [Röber 1984]; mannose 6-phosphate (activates isoenzyme Hex II) [Röber 1984]; phosphoenolpyruvate (activates isoenzyme Hex I) [Röber 1984]; ribose (activates isoenzyme Hex II) [Röber 1984]; xylose (activates isoenzyme Hex II) [Röber 1984]
Inhibitors (-) in Candida maltosa: ADP [Röber 1984]; D-mannose [Röber 1984]
Specific activity in Candida maltosa: 0.11-0.16 µmol/min/mg (Hex I and II, at pH 8.2) [Röber 1984]
Molecular weight in Candida maltosa: 96000 Da (Hex II, gel filtration) [Röber 1984]; 110000 Da (gel filtration) [Röber 1984]; 110000 Da (Hex I) [Röber 1984]
pH optimum in Candida maltosa: 7.5-8.5 (isoenzyme Hex II) [Röber 1984]; 7.5-8.2 (isoenzyme Hex I) [Röber 1984]; 8.2 (assay at) [Röber 1984]
Purification in Candida maltosa: isoenzymes Hex I and Hex II, partial [Röber 1984]

Protein in Vitis vinifera: F6H088 [Cakir 2014]; studied in [Zhang 2014b, Wang 2014]
Function in Vitis vinifera: physiological function (enzyme is able to complement a yeast mutant lacking the ability to phosphorylate glucose and fructose) [Cakir 2014]; physiological function (both genes hxk1 and hxk2 are able to complement a hexokinase-deficient yeast triple mutant (hxk1, hxk2, glk1)) [Zhang 2014b]; physiological function (phosphorylation of hexoses by hexokinase is an essential component in the glucose-dependent expression of cell wall invertase and sucrose synthase. Mannoheptulose, a specific inhibitor of hexokinase, blocks the repression induced by glucose cell wall invertase and sucrose synthase expression) [Wang 2014]
Expression in Vitis vinifera: down-regulated (treatment with gibberellin GA3 results in the inhibition of Hxk1 and Hxk2 expression levels with the increase of GA3 concentrations. In presence of 20 mM glucosamine, expression is almost completely suppressed) [Zhang 2014b]; up-regulated (Hxk1 and Hxk2 expression levels rise with increasing glucose concentrations) [Zhang 2014b]
Localisation in Vitis vinifera: chloroplast (stroma) [Cakir 2014]; cytosol (isoform Hxk1) [Zhang 2014b]; nucleus (isoform Hxk2) [Zhang 2014b]; chloroplast [Wang 2014]; cytoplasm [Wang 2014]; mitochondrion [Wang 2014]; nucleus [Wang 2014]; proplastid [Wang 2014]; vacuole [Wang 2014]
Source tissue in Vitis vinifera: berry (highest expression in berries during development and at the start of ripening) [Cakir 2014]; leaf [Cakir 2014]; pollen [Cakir 2014]; root [Cakir 2014]; berry (protein is detected throughout berry development. At Phase I of grape berry development, lower hexose (glucose or fructose) levels are concomitant with higher hexokinase activities and protein levels. After the onset of ripening, a drastic reduction in hexokinase activity and protein levels is accompanied by a rising hexose level) [Wang 2014]
Subunits in Vitis vinifera: x * 51000, SDS-PAGE [Wang 2014]
Molecular weight in Vitis vinifera: 51000 Da (x * 51000, SDS-PAGE) [Wang 2014]
Names used in Vitis vinifera: Hxk3 [Cakir 2014]; VIT_18s0001g14230 [Cakir 2014]; Hxk1 [Zhang 2014b]; Hxk2 [Zhang 2014b]

References:
[Röber 1984] Röber, B.; Stolle, J.; Reuter, G. Eigenschaften der Hexokinase aus der SCP Hefe Candida maltosa H (1984), Z. Allg. Mikrobiol., 24, 619-627.
[Steinb÷ck 1994] Steinb÷ck, F.; Choojun, S.; Held, I.; Roehr, M.; Kubicek, C.P. Characterization and regulatory properties of a single hexokinase from the citric acid accumulating fungus Aspergillus niger (1994), Biochim. Biophys. Acta, 1200, 215-223.
[Hansen 2002] Hansen, T.; Reichstein, B.; Schmid, R.; Schonheit, P. The first archaeal ATP-dependent glucokinase, from the hyperthermophilic crenarchaeon Aeropyrum pernix, represents a monomeric, extremely thermophilic ROK glucokinase with broad hexose specificity (2002), J. Bacteriol., 184, 5955-5965.
[Bae 2005] Bae, J.; Kim, D.; Choi, Y.; Koh, S.; Park, J.E.; Su Kim, J.; Moon, S.H.; Park, B.H.; Park, M.; Song, H.E.; Hong, S.I.; Lee, D.S. A hexokinase with broad sugar specificity from a thermophilic bacterium (2005), Biochem. Biophys. Res. Commun., 334, 754-763.
[Wilson 2003] Wilson, J.E. Isozymes of mammalian hexokinase: structure, subcellular localization and metabolic function (2003), J. Exp. Biol., 206, 2049-2057.
[Singh 2008] Singh, A.R.; Joshi, S.; Arya, R.; Kayastha, A.M.; Srivastava, K.K.; Tripathi, L.M.; Saxena, J.K. Molecular cloning and characterization of Brugia malayi hexokinase (2008), Parasitol. Int., 57, 354-361.
[Lengsfeld 2009] Lengsfeld, C.; Schoenert, S.; Dippel, R.; Boos, W. Glucose- and glucokinase-controlled mal gene expression in Escherichia coli (2009), J. Bacteriol., 191, 701-712.
[Dieni 2011] Dieni, C.A.; Storey, K.B. Regulation of hexokinase by reversible phosphorylation in skeletal muscle of a freeze-tolerant frog (2011), Comp. Biochem. Physiol. B, 159, 236-243.
[Nakamura 2012a] Nakamura, T.; Kashima, Y.; Mine, S.; Oku, T.; Uegaki, K. Characterization and crystal structure of the thermophilic ROK hexokinase from Thermus thermophilus (2012), J. Biosci. Bioeng., 114, 150-154.
[Davis 2016] Davis, M.I.; Patrick, S.; Blanding, W.M.; Dwivedi, V.; Suryadi, J.; Golden, J.E.; Coussens, N.P.; Lee, O.W.; Shen, M.; Boxer, M.B.; Hall, M.D.; Sharlow, E.R.; Drew, M.E.; Morris, J.C. Identification of novel Plasmodium falciparum hexokinase inhibitors with anti-parasitic activity (2016), Antimicrob. Agents Chemother., 60, 6023-6033.
[Lama 2013] Lama, J.L.; Bell, R.A.; Storey, K.B. Hexokinase regulation in the hepatopancreas and foot muscle of the anoxia-tolerant marine mollusc, Littorina littorea (2013), Comp. Biochem. Physiol. B, 166, 109-116.
[Tjhin 2013] Tjhin, E.T.; Staines, H.M.; van Schalkwyk, D.A.; Krishna, S.; Saliba, K.J. Studies with the Plasmodium falciparum hexokinase reveal that PfHT limits the rate of glucose entry into glycolysis (2013), FEBS Lett., 587, 3182-3187.
[Cakir 2014] Cakir, B. Identification and structure of six members of the hexokinase gene family in Vitis vinifera: Cloning, expression, and functional analysis of a putative chloroplast stromal-type hexokinase (2014), J. Hortic. Sci. Biotechnol., 89, 663-673.
[Zhang 2014b] Zhang, Y.; Zhen, L.; Tan, X.; Li, L.; Wang, X. The involvement of hexokinase in the coordinated regulation of glucose and gibberellin on cell wall invertase and sucrose synthesis in grape berry (2014), Mol. Biol. Rep., 41, 7899-7910.
[Wang 2014] Wang, X.Q.; Li, L.M.; Yang, P.P.; Gong, C.L. The role of hexokinases from grape berries (Vitis vinifera L.) in regulating the expression of cell wall invertase and sucrose synthase genes (2014), Plant Cell Rep., 33, 337-347.
[Nakamura 2012b] Nakamura, T.; Kashima, Y.; Mine, S.; Oku, T.; Uegaki, K. Characterization and crystal structure of the thermophilic ROK hexokinase from Thermus thermophilus (2012), J. Biosci. Bioeng., 114, 150-154 .
[Heneberg 2019] Heneberg, P. Redox regulation of hexokinases (2019), Antioxid. Redox Signal., 30, 415-442 .